Reaction: S-adenosyl-L-homocysteine + ubiquinol-7 + H(+) = S-adenosyl-L-methionine + 3-demethylubiquinol-7
Mass and charge balanced.

The same reaction in each source database:
- MetaCyc: S-adenosyl-L-methionine + 3-demethylubiquinol-7 => H+ + ubiquinol-7 + S-adenosyl-L-homocysteine
- Rhea: 3-demethylubiquinol-7 + S-adenosyl-L-methionine = ubiquinol-7 + S-adenosyl-L-homocysteine + H(+)
- ModelSEED: S-Adenosyl-L-methionine + 2-heptaprenyl-3-methyl-5-hydroxy-6-methoxy-1,4-benzoquinol = S-Adenosyl-homocysteine + H+ + ubiquinol(7)

Names: 3-demethylubiquinone-7 3-O-methyltransferase; 5-demethylubiquinone-7 methyltransferase; RXN-9229.c; 3-demethylubiquinol 3-O-methyltransferase
EC numbers: 2.1.1.64 (3-demethylubiquinol 3-O-methyltransferase)
Source identifiers: MetaCyc RXN-9229, Rhea 44404, ModelSEED rxn22119
MetaNetX MNXR122721
